Ortholog: cobalt-precorrin-5B (C1)-methyltransferase
KEGG ortholog K02188
Symbol: cbiD
EC: 2.1.1.195

Reactions catalysed:
* Cobalt-precorrin 5B + S-Adenosyl-L-methionine <=> Cobalt-precorrin 6 + S-Adenosyl-L-homocysteine (R07773)

Pathways:
* Porphyrin metabolism (map00860)
* Metabolic pathways (map01100)
* Biosynthesis of cofactors (map01240)

Modules:
* Cobalamin biosynthesis, anaerobic, uroporphyrinogen III => sirohydrochlorin => cobyrinate a,c-diamide (M00924)

Functional classification:
* Enzymes > 2. Transferases > 2.1  Transferring one-carbon groups > 2.1.1  Methyltransferases > 2.1.1.195  cobalt-precorrin-5B (C1)-methyltransferase

Genes in model organisms:
* Pseudomonas aeruginosa PAO1: cbiD
* Synechocystis sp. PCC 6803: cbiD

Cross-references:
* COG: COG1903
* GO: 0043780

References:
* Roth JR et al. Characterization of the cobalamin (vitamin B12) biosynthetic genes of Salmonella typhimurium. J Bacteriol 175:3303-16 (1993) PMID:8501034
* Roessner CA et al. Genetically engineered production of 1-desmethylcobyrinic acid, 1-desmethylcobyrinic acid a,c-diamide, and cobyrinic acid a,c-diamide in Escherichia coli implies a role for CbiD in C-1 methylation in the anaerobic pathway to cobalamin. J Biol Chem 280:16748-53 (2005) doi:10.1074/jbc.M501805200
